EC 3.3.2.10: soluble epoxide hydrolase (BRENDA) (part 2 of 26)

Protein (continued):
- EPHX2 (P34913); Homo sapiens [Gomez 2004, Gomez 2006, Jones 2006, Hwang 2007, Hopmann 2006, Luo 2008, Cronin 2008, Zhang 2008, Oguro 2009a, Shen 2009a, Shen 2009b, Shen 2009c, Taylor 2009, Keserue 2010, Tsai 2010, Shen 2009d, Falck 2009, Eldrup 2009, Xie 2010, Imig 2009, Nishi 2010, Xing 2011, Hwang 2011, Kim 2014, Amano 2014]
- EPHX2 (P34913); further papers [Harris 2013, Nelson 2013, Morisseau 2014, Lee 2014, Lee 2017, Liu 2015, Burmistrov 2018, Amano 2015, Takai 2015, Gurung 2018, Kim 2018, Liu 2019, Bloecher 2016, Meirer 2016, Abis 2019, Butov 2017a, Butov 2017b]
- EPHX2 (P34913) (cf. EC 3.1.3.76); Homo sapiens [Li 2020]
- EPHX2 (P34913) (gene EPHX2); Homo sapiens [Kullmann 2009, Wang 2010, Iliff 2009, Barbosa-Sicard 2009, Deng 2010]
- EPHX2 (P34913), EPHX3 (Q9H6B9); Homo sapiens [Yamanashi 2018]
- Ephx2 (P34914); Mus musculus, Mus musculus C57BL/6 [Cronin 2003, Decker 2009, Zhang 2009a, Revermann 2010a, Bianco 2009, Qiu 2011, Wang 2010, Marino 2009, Zhang 2009b, Lonsdale 2012, Burmistrov 2018, Mangels 2016]
- Ephx2 (P34914) (C57BL/6 mice); Mus musculus, Mus musculus C57BL/6 [Keserue 2010, Barbosa-Sicard 2009, Marowsky 2009]
- Ephx2 (P34914) (C57BL/6J mice); Mus musculus, Mus musculus C57/BL6J [Luo 2010]
- Ephx2 (P34914) (C57BL/6J mice, gene EPHX2); Mus musculus [Merkel 2010]
- Ephx2 (P34914) (C57BL6 mice, gene ephx2); Mus musculus [Luria 2009]
- Ephx2 (P34914) (C57Bl6 mice); Mus musculus, Mus musculus C57BL6 [Chaudhary 2010]
- Ephx2 (P34914) (gene EPHX2); Mus musculus [Iliff 2009, Deng 2010]
- Ephx2 (P34914) (isozyme EPXH2B); Mus musculus [Newman 2005]
- Ephx2 (P34914) (male C57BL/6 mice); Mus musculus [Liu 2010]
- Ephx2 (P34914) (male C57BL/6J mice); Mus musculus [Li 2009]
- Ephx2 (P34914) (male FVB/N mice); Mus musculus [Shin 2005]
- Ephx2 (P34914) (male apoE knockout mice); Mus musculus [Mavrommatis 2010]
- Ephx2 (P34914) (male mice); Mus musculus, Mus musculus C57BL/6 [Liu 2015]
- Ephx2 (P34914) (streptozotocin-induced diabetic mice); Mus musculus [Oguro 2009b]
- Ephx2 (P34914) (wild-type and deoxycorticosterone acetate plus high salt, i.e. DOCA-salt, hypertensive mice, gene EPHX2); Mus musculus [Manhiani 2009]
- Ephx2 (P80299); Rattus norvegicus [Shen 2009b, Taylor 2009, Eldrup 2010, Burmistrov 2018, Takai 2015]
- Ephx2 (P80299) (Wistar-Kyoto rats and Sprague-Dawley rats); Rattus norvegicus [Wang 2010]
- Ephx2 (P80299) (gene EPHX2); Rattus norvegicus [Iliff 2009]
- Ephx2 (P80299) (male Wistar-Kyoto rats); Rattus norvegicus [Simpkins 2010]
- Ephx2 (P80299) (male rats); Rattus norvegicus, Rattus norvegicus Sprague Dawley [Liu 2015]
- Ephx2 (P80299) (male sprague-dawley rats); Rattus norvegicus [Eldrup 2009]
- Ephx2 (P80299) (spontaneously hypertensive rats); Rattus norvegicus [Shen 2009a]
- ephx2 (Q5PRC6); Danio rerio [Woo 2012a]
- Ephx3 (Q3V1F8); Mus musculus [Yamanashi 2018]
- hyl1 (Q9UR30); Aspergillus niger, Aspergillus niger LCP521 [Arand 1999]
- hyl1 (Q9UR30) (LCP521); Aspergillus niger, Aspergillus niger LCP521 [Zou 2000]
- O49857; Glycine max [Arahira 2000]
- Q45QT1; Gallus gallus [Harris 2006]
- TRIREDRAFT_53220 (G0R7E2); Trichoderma reesei, Trichoderma reesei QM9414 [de Oliveira 2016]

Reaction and mechanism:
- an epoxide + H2O = a glycol (catalytic reaction mechanism involving Tyr465, Tyr381, Asp495, His523, and Asp333, overview); Mus musculus [Marino 2009]
- an epoxide + H2O = a glycol (reaction mechanism, catalytic triad); Rattus norvegicus [Summerer 2002]
- an epoxide + H2O = a glycol (the C-terminal part harbors the epoxide hydrolase activity, the phosphatase activity of the enzyme is located at the N-terminal part of EC 3.1.3.76, both catalytic sites act independently); Homo sapiens, Rattus norvegicus, Mus musculus [Newman 2003, Tran 2005, Enayetallah 2006b, Cronin 2003]
- an epoxide + H2O = a glycol (the C-terminal part harbors the epoxide hydrolase activity, the phosphatase activity of the enzyme is located at the N-terminal part of EC 3.1.3.76, both catalytic sites act independently, the epoxide hydrolase reaction proceeds though an alkyl-enzyme intermediate involving the catalytic Asp333, and hydrogen bonds with Tyr381 and Tyr465, reaction mechanism, structure-mechanism relationship); Homo sapiens [Gomez 2004]
- an epoxide + H2O = a glycol (the catalytic mechanism involves two step processes, overview); Homo sapiens, Mus musculus [Qiu 2011]
- an epoxide + H2O = a glycol (the catalytic triad is Asp333-His523-Asp495); Rattus norvegicus [Lacourciere 1994]
- an epoxide + H2O = a glycol (the catalytic triad is Asp334-His523-Asp495); Gallus gallus [Harris 2006]
- an epoxide + H2O = a glycol (the catalytic triad is formed by Asp126, Asp285, and His320); Glycine max [Arahira 2000]
- an epoxide + H2O = a glycol (the catalytic triad is formed by Asp192, Asp348, and His374); Aspergillus niger [Arand 1999]
- an epoxide + H2O = a glycol (two step mechanism with formation of of a hydroxyl-alkyl-enzyme intermediate, catalytic triad is Asp333-His523-Asp495 with polarizing residues Tyr381 and Tyr465, catalytic cycle); Mus musculus [Morisseau 2005]
- an epoxide + H2O = a glycol (two step mechanism with formation of of a hydroxyl-alkyl-enzyme intermediate, the catalytic triad is Asp333-His523-Asp495, catalytic cycle); Rattus norvegicus [Morisseau 2005]
- an epoxide + H2O = a glycol (two step mechanism with formation of of a hydroxyl-alkyl-enzyme intermediate, the catalytic triad is Asp334-His523-Asp495 with polarizing residues Tyr382 and Tyr465, catalytic cycle); Homo sapiens [Morisseau 2005]

Natural substrates and products:
- EETs are important regulators of cardiovascular function, of cerebral blood flow, and exhibit a wide array of potentially beneficial actions in stroke, including vasodilation, neuroprotection, promotion of angiogenesis and suppression of platelet aggregation, oxidative stress and postischemic inflammation, detailed overview; Mus musculus, Homo sapiens [Iliff 2009]
- SEH converts cardiovascular protective epoxyeicosatrienoic acids into less active diols attenuating the protective properties, overview; Rattus norvegicus [Simpkins 2010]
- Vascular actions and antiinflammatory actions of epoxyeicosatrienoic acids, overview; Homo sapiens [Imig 2009]
- activity of the sEH can be regulated by the tyrosine nitration of the protein; Mus musculus, Homo sapiens, Mus musculus C57BL/6 [Barbosa-Sicard 2009]
- contribution of hydrolase and phosphatase domains in soluble epoxide hydrolase to vascular endothelial growth factor expression and cell growth, overview; Homo sapiens [Oguro 2009a]
- differential localization of the enzyme in the brain indicates an essential role in the central nervous system; Homo sapiens [Sura 2008]
- enzyme inhibition decreases plasma levels of proinflammatory cytokines and nitric oxide metabolites while promoting the formation of lipoxins, thus supporting inflammatory resolution; Mus musculus [Schmelzer 2005]
- enzyme inhibition in vivo leads to increased blood pressure and heart rate due to an increase in epoxyeicosatrienoic acid-mediated generation of reactive oxygen species; Rattus norvegicus [Sellers 2005]
- enzyme regulation, overview; Homo sapiens, Oncorhynchus mykiss, Oryzias latipes, Pimephales promelas, Stenotomus chrysops [Newman 2005]
- epoxyeicosatrienoic acids are substrates of sEH, enzyme regulation, overview; Homo sapiens, Mus musculus [Oguro 2009b]
- induced by parental exposure to N-ethyl-N-nitrosourea; Mus musculus, Mus musculus ENU4 [Nourooz-Zadeh 1992]
- induced by xenobiotics; Rattus norvegicus [Meijer 1988]
- inducers; Mus musculus [Meijer 1988]
- oxygenated lipids may be endogenous substrates for the cytosolic epoxide hydrolase; Mus musculus [Halarnkar 1992]
- plays an important role during germination of seeds; Euphorbia lagascae [Edqvist 2003]
- preferred endogenous substrates are epoxides containing fatty acids, e.g. epoxides of stearic and linoleic acids, and hepoxilins; Vicia sativa, Triticum aestivum, Spinacia oleracea, Zea mays, Nicotiana tabacum, Glycine max, Arabidopsis thaliana, Brassica napus, Ricinus communis, Apium graveolens, Oryza sativa, Ananas comosus, Euphorbia lagascae [Newman 2005]
- sEH catalyzes the conversion of epoxyeicosatrienoic acids, EETs, to form the corresponding dihydroxyeicosatrienoic acids, DHETs; Mus musculus [Li 2009]
- sEH rapidly hydrolyzes eicosatrienoic acids to their corresponding dihydroxyeicosatrienoic acid, DHET, metabolites, which, in general, are much less biologically active than eicosatrienoic acids. Cytochrome P450 epoxygenases, soluble epoxide hydrolase, and the regulation of cardiovascular inflammation, overview. functional impact of CYP epoxygenase-derived eicosatrienoic acids biosynthesis and sEH-mediated xyeicosatrienoic acids hydrolysis on key inflammatory process in the cardiovascular system; Mus musculus, Homo sapiens [Deng 2010]
- soluble epoxide hydrolase is an enzyme that catalyzes the hydrolysis of epoxyeicosatrienoic acids, EETs, which are lipid mediators derived from arachidonic acid through the cytochrome P450 epoxygenase pathway. EETs can activate multiple antiapoptotic targets through PI3K/Akt survival signaling and protect cardiomyocytes from hypoxia/anoxia; Homo sapiens, Mus musculus [Qiu 2011]
- synthesis of anti-fungal substances in fruits, the enzyme is involved in host-defense and cutin biosynthesis, preferred endogenous substrates are epoxides containing fatty acids, e.g. epoxides of stearic and linoleic acids, and hepoxilins; Malus pumila [Newman 2005]
- the activity for epoxyeicosatrienoic acids is elevated 5 to 54fold in renal cortical S9 fraction from the spontaneously hypertensive rats compared to normotensive Wistar-Kyoto rats, the enzyme is involved in regulation of blood pressure; Rattus norvegicus [Yu 2000]
- the enzyme converts epoxyalcohols into linoleate triols; Homo sapiens, Mus musculus [Yamanashi 2018]
- the enzyme is involved in host-defense and cutin biosynthesis, preferred endogenous substrates are epoxides containing fatty acids, e.g. epoxides of stearic and linoleic acids, and hepoxilins; Citrus jambhiri [Newman 2005]
- the enzyme is involved in host-defense and cutin biosynthesis, synthesis of (9S,10S,11R)-trihydroxy-12(Z)-octadecenoic and (9S,12S,13S)-trihydroxy-10(E)-octadecenoic acids with potent anti-fungal properties, preferred endogenous substrates are epoxides containing fatty acids, e.g. epoxides of stearic and linoleic acids, and hepoxilins; Solanum tuberosum [Newman 2005]
- the enzyme is involved in metabolism of epoxide lipids in blood pressure, inflammation, reproduction and in lidpi/carbohydrate metabolism, enzyme regulation, overview; Cavia porcellus, Rattus norvegicus, Sus scrofa, Oryctolagus cuniculus, Mesocricetus auratus, Equus caballus, Macaca mulatta [Newman 2005]
- the enzyme is involved in metabolism of epoxide lipids in blood pressure, inflammation, reproduction and in lipid/carbohydrate metabolism, enzyme regulation, overview; Papio sp. [Newman 2005]
- the enzyme is involved in regulation of blood pressure and inflammation; Mus musculus, Homo sapiens, Rattus norvegicus [Morisseau 2005]
- the enzyme is involved in synthesis of tetrahydrofuran diol and trihydroxy furanyl lipids, enzyme regulation, overview; Mus musculus [Newman 2005]
- the enzyme is involved in the arachidonic acid metabolic pathway; Rattus norvegicus [DuTeaux 2004]
- the soluble-type epoxide hydrolase may play a crucial role in the self-defense system of the plant; Glycine max [Arahira 2000]
- (10R)-hydroxy-(11S,12S)-epoxy-(5Z,8Z,14Z)-eicosatrienoic acid + H2O -> (10R,11R,12S)-trihydroxy-(5Z,8Z,14Z)-eicosatrienoic acid (i.e. hepoxilin B3); Mus musculus [Cronin 2011]
- (5Z,11Z,14Z)-8,9-epoxyeicosatrienoic acid + H2O -> (5Z,11Z,14Z)-8,9-dihydroxyeicosatrienoic acid; Homo sapiens, Mus musculus, Rattus norvegicus, Mus musculus C57BL/6 [Oguro 2009a, Iliff 2009, Eldrup 2009, Deng 2010, Xie 2010, Imig 2009, Marowsky 2009]
- (5Z,8Z,11Z)-14,15-epoxyeicosatrienoic acid + H2O -> (5Z,8Z,11Z)-14,15-dihydroxyeicosatrienoic acid; Mus musculus, Homo sapiens, Mus musculus C57BL/6, Canis lupus familiaris, Mus musculus C57BL6, Rattus norvegicus [Zhang 2009a, Oguro 2009a, Keserue 2010, Tsai 2010, Iliff 2009, Barbosa-Sicard 2009, Chaudhary 2010, Zhang 2009b, Shen 2009d, Eldrup 2009, Deng 2010, Xie 2010, Imig 2009, Marowsky 2009]
- (5Z,8Z,11Z)-14,15-epoxyeicosatrienoic acid + H2O -> (5Z,8Z,11Z)-14,15-dihydroxyeicosatrienoic acid (14,15-epoxyeicosatrienoic acid, i.e. 14,15-EET, is cytoprotective in vivo, which is in part mediated by STAT3, overview); Mus musculus [Merkel 2010]
- (5Z,8Z,11Z)-14,15-epoxyeicosatrienoic acid + H2O -> (5Z,8Z,11Z)-14,15-dihydroxyeicosatrienoic acid (EETs exhibit a wide array of potentially beneficial actions in stroke, including vasodilation, neuroprotection, promotion of angiogenesis and suppression of platelet aggregation, oxidative stress and postischemic inflammation); Rattus norvegicus [Iliff 2009]
- (5Z,8Z,11Z)-14,15-epoxyeicosatrienoic acid + H2O -> (5Z,8Z,11Z)-14,15-dihydroxyeicosatrienoic acid (i.e. 14,15-EET, EETs have antiinflammatory effects and are required for normal endothelial function); Mus musculus [Revermann 2010a]

References:
[Meijer 1988] Meijer, J.; DePierre, J.W. Cytosolic epoxide hydrolase (1988), Chem. Biol. Interact., 64, 207-249.
[Halarnkar 1992] Halarnkar, P.P.; Nourooz-Zadeh, J.; Kuwano, E.; Jones, A.D.; Hammock, B.D. Formation of cyclic products from the diepoxide of long-chain fatty esters by cytosolic epoxide hydrolase (1992), Arch. Biochem. Biophys., 294, 586-593.
[Nourooz-Zadeh 1992] Nourooz-Zadeh, J.; Winder, B.S.; Dietze, E.C.; Giometti, C.S.; Tollaksen, S.L.; Hammock, B.D. Biochemical characterization of a variant form of cytosolic epoxide hydrolase induced by parental exposure to N-ethyl-N-nitrosurea (1992), Comp. Biochem. Physiol. C, 103, 207-214.
[Summerer 2002] Summerer, S.; Hanano, A.; Utsumi, S.; Arand, M.; Schuber, F.; Blee, E. Stereochemical features of the hydrolysis of 9,10-epoxystearic acid catalysed by plant and mammalian epoxide hydrolases (2002), Biochem. J., 366, 471-480.
[Gomez 2004] Gomez, G.A.; Morisseau, C.; Hammock, B.D.; Christianson, D.W. Structure of human epoxide hydrolase reveals mechanistic inferences on bifunctional catalysis in epoxide and phosphate ester hydrolysis (2004), Biochemistry, 43, 4716-4723.
[Edqvist 2003] Edqvist, J.; Farbos, I. A germination-specific epoxide hydrolase from Euphorbia lagascae (2003), Planta, 216, 403-412.
[Newman 2003] Newman, J.W.; Morisseau, C.; Harris, T.R.; Hammock, B.D. The soluble epoxide hydrolase encoded by EPXH2 is a bifunctional enzyme with novel lipid phosphate phosphatase activity (2003), Proc. Natl. Acad. Sci. USA, 100, 1558-1563.
[Zou 2000] Zou, J.; Hallberg, B.M.; Bergfors, T.; Oesch, F.; Arand, M.; Mowbray, S.L.; Jones, T.A. Structure of Aspergillus niger epoxide hydrolase at 1.8 A resolution: implications for the structure and function of the mammalian microsomal class of epoxide hydrolases (2000), Structure Fold. Des., 8, 111-122.
[DuTeaux 2004] DuTeaux, S.B.; Newman, J.W.; Morisseau, C.; Fairbairn, E.A.; Jelks, K.; Hammock, B.D.; Miller, M.G. Epoxide hydrolases in the rat epididymis: possible roles in xenobiotic and endogenous fatty acid metabolism (2004), Toxicol. Sci., 78, 187-195.
[Shin 2005] Shin, J.H.; Engidawork, E.; Delabar, J.M.; Lubec, G. Identification and characterization of soluble epoxide hydrolase in mouse brain by a robust protein biocehmical method (2005), Amino Acids, 28, 63-69.
[Morisseau 2005] Morisseau, C.; Hammock, B.D. Epoxide hydrolases: mechanisms, inhibitor designs, and biological roles (2005), Annu. Rev. Pharmacol. Toxicol., 45, 311-333.
[Arand 1999] Arand, M.; Hemmer, H.; Duerk, H.; Barattis, J.; Archelas, A.; Furstoss, R. Cloning and molecular characterization of a soluble epoxide hydrolase from Aspergillus niger that is related to mammalian microsomal epoxide hydrolase (1999), Biochem. J., 344, 273-280.
[Tran 2005] Tran, K.L.; Aronov, P.A.; Tanaka, H.; Newman, J.W.; Hammock, B.D.; Morisseau, C. Lipid sulfates and sulfonates are allosteric competitive inhibitors of the N-terminal phosphatase activity of the mammalian soluble poxide hydrolase (2005), Biochemistry, 44, 12179-12187.
[Lacourciere 1994] Lacourciere, G.M.; Armstrong, R.N. Microsomal ans soluble epoxide hydrolases are members of the same family of C-X bond hydrolase enzymes (1994), Chem. Res. Toxicol., 7, 121-124.
[Yu 2000] Yu, Z.; Xu, F.; Huse, L.M.; Morisseau, C.; Draper, A.J.; Newman, J.W.; Parker, C.; Graham, L.; Engler, M.M.; Hammock, B.D.; Zeldin, D.C.; Kroetz, D.L. Soluble epoxide hydrolase regulates hydrolysis of vasoactive epoxyeicosatrienoic acids (2000), Circ. Res., 87, 992-998.
[Arahira 2000] Arahira, M.; Nong, V.H.; Udaka, K.; Fukazawa, C. Purification, molecular cloning and ethylene-inducible expression of a soluble-type epoxide hydrolase from soybean (Glycine max [L.] Merr.) (2000), Eur. J. Biochem., 267, 2649-2657.
[Sellers 2005] Sellers, K.W.; Sun, C.; Diez-Freire, C.; Waki, H.; Morisseau, C.; Falck, J.R.; Hammock, B.D.; Paton, J.F.; Raizada, M.K. Novel mechanism of brain soluble epoxide hydrolase-mediated blood pressure regulation in the spontaneously hypertensive rat (2005), FASEB J., 19, 626-628.
[Enayetallah 2006b] Enayetallah, A.E.; French, R.A.; Barber, M.; Grant, D.F. Cell-specific subcellular localization of soluble epoxide hydrolase in human tissues (2006), J. Histochem. Cytochem., 54, 329-335.
[Harris 2006] Harris, T.R.; Morisseau, C.; Walzem, R.L.; Ma, S.J.; Hammock, B.D. The cloning and characterization of a soluble epoxide hydrolase in chicken (2006), Poult. Sci., 85, 278-287.
[Cronin 2003] Cronin, A.; Mowbray, S.; Duerk, H.; Homburg, S.; Fleming, I.; Fisslthaler, B.; Oesch, F.; Arand, M. The N-terminal domain of mammalian soluble epoxide hydrolase is a phosphatase (2003), Proc. Natl. Acad. Sci. USA, 100, 1552-1557.
[Schmelzer 2005] Schmelzer, K.R.; Kubala, L.; Newman, J.W.; Kim, I.H.; Eiserich, J.P.; Hammock, B.D. Soluble epoxide hydrolase is a therapeutic target for acute inflammation (2005), Proc. Natl. Acad. Sci. USA, 102, 9772-9777.
[Newman 2005] Newman, J.W.; Morisseau, C.; Hammock, B.D. Epoxide hydrolases: their roles and interactions with lipid metabolism (2005), Prog. Lipid Res., 44, 1-51.
[Gomez 2006] Gomez, G.A.; Morisseau, C.; Hammock, B.D.; Christianson, D.W. Human soluble epoxide hydrolase: structural basis of inhibition by 4-(3-cyclohexylureido)-carboxylic acids (2006), Protein Sci., 15, 58-64.
[Jones 2006] Jones, P.D.; Tsai, H.J.; Do, Z.N.; Morisseau, C.; Hammock, B.D. Synthesis and SAR of conformationally restricted inhibitors of soluble epoxide hydrolase (2006), Bioorg. Med. Chem. Lett., 16, 5212-5216.
[Sura 2008] Sura, P.; Sura, R.; Enayetallah, A.E.; Grant, D.F. Distribution and expression of soluble epoxide hydrolase in human brain (2008), J. Histochem. Cytochem., 56, 551-559.
[Hwang 2007] Hwang, S.H.; Tsai, H.J.; Liu, J.Y.; Morisseau, C.; Hammock, B.D. Orally bioavailable potent soluble epoxide hydrolase inhibitors (2007), J. Med. Chem., 50, 3825-3840.
[Hopmann 2006] Hopmann, K.H.; Himo, F. Insights into the reaction mechanism of soluble epoxide hydrolase from theoretical active site mutants (2006), J. Phys. Chem. B, 110, 21299-21310.
[Decker 2009] Decker, M.; Arand, M.; Cronin, A. Mammalian epoxide hydrolases in xenobiotic metabolism and signalling (2009), Arch. Toxicol., 83, 297-318.
[Luo 2008] Luo, B.; Norris, C.; Bolstad, E.S.; Knecht, D.A.; Grant, D.F. Protein quaternary structure and expression levels contribute to peroxisomal-targeting-sequence-1-mediated peroxisomal import of human soluble epoxide hydrolase (2008), J. Mol. Biol., 380, 31-41.
[Cronin 2008] Cronin, A.; Homburg, S.; Duerk, H.; Richter, I.; Adamska, M.; Frere, F.; Arand, M. Insights into the catalytic mechanism of human sEH phosphatase by site-directed mutagenesis and LC-MS/MS analysis (2008), J. Mol. Biol., 383, 627-640.
[Zhang 2008] Zhang, L.; Ding, H.; Yan, J.; Hui, R.; Wang, W.; Kissling, G.E.; Zeldin, D.C.; Wang, D.W. Genetic variation in cytochrome P450 2J2 and soluble epoxide hydrolase and risk of ischemic stroke in a Chinese population (2008), Pharmacogenet. Genomics, 18, 45-51.
[Luria 2009] Luria, A.; Morisseau, C.; Tsai, H.J.; Yang, J.; Inceoglu, B.; De Taeye, B.; Watkins, S.M.; Wiest, M.M.; German, J.B.; Hammock, B.D. Alteration in plasma testosterone levels in male mice lacking soluble epoxide hydrolase (2009), Am. J. Physiol. Endocrinol. Metab., 297, E375-E383.
[Merkel 2010] Merkel, M.J.; Liu, L.; Cao, Z.; Packwood, W.; Young, J.; Alkayed, N.J.; Van Winkle, D.M. Inhibition of soluble epoxide hydrolase preserves cardiomyocytes: role of STAT3 signaling (2010), Am. J. Physiol. Heart Circ. Physiol., 298, H679-H687.
[Simpkins 2010] Simpkins, A.N.; Rudic, R.D.; Roy, S.; Tsai, H.J.; Hammock, B.D.; Imig, J.D. Soluble epoxide hydrolase inhibition modulates vascular remodeling (2010), Am. J. Physiol. Heart Circ. Physiol., 298, H795-H806.
[Manhiani 2009] Manhiani, M.; Quigley, J.E.; Knight, S.F.; Tasoobshirazi, S.; Moore, T.; Brands, M.W.; Hammock, B.D.; Imig, J.D. Soluble epoxide hydrolase gene deletion attenuates renal injury and inflammation with DOCA-salt hypertension (2009), Am. J. Physiol. Renal Physiol., 297, F740-F748.
[Zhang 2009a] Zhang, L.N.; Vincelette, J.; Cheng, Y.; Mehra, U.; Chen, D.; Anandan, S.K.; Gless, R.; Webb, H.K.; Wang, Y.X. Inhibition of soluble epoxide hydrolase attenuated atherosclerosis, abdominal aortic aneurysm formation, and dyslipidemia (2009), Arterioscler. Thromb. Vasc. Biol., 29, 1265-1270.
[Revermann 2010a] Revermann, M.; Schloss, M.; Barbosa-Sicard, E.; Mieth, A.; Liebner, S.; Morisseau, C.; Geisslinger, G.; Schermuly, R.T.; Fleming, I.; Hammock, B.D.; Brandes, R.P. Soluble epoxide hydrolase deficiency attenuates neointima formation in the femoral cuff model of hyperlipidemic mice (2010), Arterioscler. Thromb. Vasc. Biol., 30, 909-914.
[Liu 2010] Liu, J.Y.; Yang, J.; Inceoglu, B.; Qiu, H.; Ulu, A.; Hwang, S.H.; Chiamvimonvat, N.; Hammock, B.D. Inhibition of soluble epoxide hydrolase enhances the anti-inflammatory effects of aspirin and 5-lipoxygenase activation protein inhibitor in a murine model (2010), Biochem. Pharmacol., 79, 880-887.
[Oguro 2009a] Oguro, A.; Sakamoto, K.; Suzuki, S.; Imaoka, S. Contribution of hydrolase and phosphatase domains in soluble epoxide hydrolase to vascular endothelial growth factor expression and cell growth (2009), Biol. Pharm. Bull., 32, 1962-1967.
[Shen 2009a] Shen, H.C.; Ding, F.X.; Wang, S.; Xu, S.; Chen, H.S.; Tong, X.; Tong, V.; Mitra, K.; Kumar, S.; Zhang, X.; Chen, Y.; Zhou, G.; Pai, L.Y.; Alonso-Galicia, M.; Chen, X.; Zhang, B.; Tata, J.R.; Berger, J.P.; Colletti, S.L. Discovery of spirocyclic secondary amine-derived tertiary ureas as highly potent, selective and bioavailable soluble epoxide hydrolase inhibitors (2009), Bioorg. Med. Chem. Lett., 19, 3398-3404.
[Shen 2009b] Shen, H.C.; Ding, F.X.; Deng, Q.; Xu, S.; Chen, H.S.; Tong, X.; Tong, V.; Zhang, X.; Chen, Y.; Zhou, G.; Pai, L.Y.; Alonso-Galicia, M.; Zhang, B.; Roy, S.; Tata, J.R.; Berger, J.P.; Colletti, S.L. Discovery of 3,3-disubstituted piperidine-derived trisubstituted ureas as highly potent soluble epoxide hydrolase inhibitors (2009), Bioorg. Med. Chem. Lett., 19, 5314-5320.
[Shen 2009c] Shen, H.C.; Ding, F.X.; Deng, Q.; Xu, S.; Tong, X.; Zhang, X.; Chen, Y.; Zhou, G.; Pai, L.Y.; Alonso-Galicia, M.; Roy, S.; Zhang, B.; Tata, J.R.; Berger, J.P.; Colletti, S.L. A strategy of employing aminoheterocycles as amide mimics to identify novel, potent and bioavailable soluble epoxide hydrolase inhibitors (2009), Bioorg. Med. Chem. Lett., 19, 5716-5721.
[Taylor 2009] Taylor, S.J.; Soleymanzadeh, F.; Eldrup, A.B.; Farrow, N.A.; Muegge, I.; Kukulka, A.; Kabcenell, A.K.; De Lombaert, S. Design and synthesis of substituted nicotinamides as inhibitors of soluble epoxide hydrolase (2009), Bioorg. Med. Chem. Lett., 19, 5864-5868.
[Eldrup 2010] Eldrup, A.B.; Soleymanzadeh, F.; Farrow, N.A.; Kukulka, A.; De Lombaert, S. Optimization of piperidyl-ureas as inhibitors of soluble epoxide hydrolase (2010), Bioorg. Med. Chem. Lett., 20, 571-575.
[Kullmann 2009] Kullmann, S.; Binner, P.; Rackebrandt, K.; Huge, A.; Haltern, G.; Lankisch, M.; Fueth, R.; von Hodenberg, E.; Bestehorn, H.P.; Scheffold, T. Variation in the human soluble epoxide hydrolase gene and risk of restenosis after percutaneous coronary intervention (2009), BMC Cardiovasc. Disord., 9, 48.
[Mavrommatis 2010] Mavrommatis, Y.; Ross, K.; Rucklidge, G.; Reid, M.; Duncan, G.; Gordon, M.J.; Thies, F.; Sneddon, A.; de Roos, B. Intervention with fish oil, but not with docosahexaenoic acid, results in lower levels of hepatic soluble epoxide hydrolase with time in apoE knockout mice (2010), Br. J. Nutr., 103, 16-24.
[Bianco 2009] Bianco, R.A.; Agassandian, K.; Cassell, M.D.; Spector, A.A.; Sigmund, C.D. Characterization of transgenic mice with neuron-specific expression of soluble epoxide hydrolase (2009), Brain Res., 1291, 60-72.
[Keserue 2010] Keserue, B.; Barbosa-Sicard, E.; Schermuly, R.T.; Tanaka, H.; Hammock, B.D.; Weissmann, N.; Fisslthaler, B.; Fleming, I. Hypoxia-induced pulmonary hypertension: comparison of soluble epoxide hydrolase deletion vs. inhibition (2010), Cardiovasc. Res., 85, 232-240.
[Qiu 2011] Qiu, H.; Li, N.; Liu, J.Y.; Harris, T.R.; Hammock, B.D.; Chiamvimonvat, N. Soluble epoxide hydrolase inhibitors and heart failure (2011), Cardiovasc. Ther., 29, 99-111.
[Wang 2010] Wang, Y.X.; Ulu, A.; Zhang, L.N.; Hammock, B. Soluble epoxide hydrolase in atherosclerosis (2010), Curr. Atheroscler. Rep., 12, 174-183.
[Marino 2009] Marino, J.P. Soluble epoxide hydrolase, a target with multiple opportunities for cardiovascular drug discovery (2009), Curr. Top. Med. Chem., 9, 452-463.
[Oguro 2009b] Oguro, A.; Fujita, N.; Imaoka, S. Regulation of soluble epoxide hydrolase (sEH) in mice with diabetes: high glucose suppresses sEH expression (2009), Drug Metab. Pharmacokinet., 24, 438-445.
[Tsai 2010] Tsai, H.J.; Hwang, S.H.; Morisseau, C.; Yang, J.; Jones, P.D.; Kasagami, T.; Kim, I.H.; Hammock, B.D. Pharmacokinetic screening of soluble epoxide hydrolase inhibitors in dogs (2010), Eur. J. Pharm. Sci., 40, 222-238.
[Iliff 2009] Iliff, J.J.; Alkayed, N.J. Soluble epoxide hydrolase inhibition: targeting multiple mechanisms of ischemic brain injury with a single agent (2009), Future Neurol., 4, 179-199.
[Barbosa-Sicard 2009] Barbosa-Sicard, E.; Froemel, T.; Keserue, B.; Brandes, R.P.; Morisseau, C.; Hammock, B.D.; Braun, T.; Krueger, M.; Fleming, I. Inhibition of the soluble epoxide hydrolase by tyrosine nitration (2009), J. Biol. Chem., 284, 28156-28163.
[Chaudhary 2010] Chaudhary, K.R.; Abukhashim, M.; Hwang, S.H.; Hammock, B.D.; Seubert, J.M. Inhibition of soluble epoxide hydrolase by trans-4-[4-(3-adamantan-1-yl-ureido)-cyclohexyloxy]-benzoic acid is protective against ischemia-reperfusion injury (2010), J. Cardiovasc. Pharmacol., 55, 67-73.
[Zhang 2009b] Zhang, W.; Iliff, J.J.; Campbell, C.J.; Wang, R.K.; Hurn, P.D.; Alkayed, N.J. Role of soluble epoxide hydrolase in the sex-specific vascular response to cerebral ischemia (2009), J. Cereb. Blood Flow Metab., 29, 1475-1481.
[Shen 2009d] Shen, H.; Ding, F.; Wang, S.; Deng, Q.; Zhang, X.; Chen, Y.; Zhou, G.; Xu, S.; Chen, H.; Tong, X.; Tong, V.; Mitra, K.; Kumar, S.; Tsai, C.; Stevenson, A.; Pai, L.; Alonso-Galicia, M.; Chen, X.; Soisson, S.; Roy, S.; Zhang, B.; Tata, J.; Berger, J.; Colle Discovery of a highly potent, selective, and bioavailable soluble epoxide hydrolase inhibitor with excellent ex vivo target engagement (2009), J. Med. Chem., 52, 5009-5012.
[Falck 2009] Falck, J.; Kodela, R.; Manne, R.; Atcha, K.; Puli, N.; Dubasi, N.; Manthati, V.; Capdevila, J.; Yi, X.; Goldman, D.; Morisseau, C.; Hammock, B.; Campbell, W. 14,15-Epoxyeicosa-5,8,11-trienoic acid (14,15-EET) surrogates containing epoxide bioisosteres: Influence upon vascular relaxation and soluble epoxide hydrolase inhibition (2009), J. Med. Chem., 52, 5069-5075.
[Eldrup 2009] Eldrup, A.B.; Soleymanzadeh, F.; Taylor, S.J.; Muegge, I.; Farrow, N.A.; Joseph, D.; McKellop, K.; Man, C.C.; Kukulka, A.; De Lombaert, S. Structure-based optimization of arylamides as inhibitors of soluble epoxide hydrolase (2009), J. Med. Chem., 52, 5880-5895.
[Li 2009] Li, N.; Liu, J.Y.; Timofeyev, V.; Qiu, H.; Hwang, S.H.; Tuteja, D.; Lu, L.; Yang, J.; Mochida, H.; Low, R.; Hammock, B.D.; Chiamvimonvat, N. Beneficial effects of soluble epoxide hydrolase inhibitors in myocardial infarction model: Insight gained using metabolomic approaches (2009), J. Mol. Cell. Cardiol., 47, 835-845.
[Deng 2010] Deng, Y.; Theken, K.N.; Lee, C.R. Cytochrome P450 epoxygenases, soluble epoxide hydrolase, and the regulation of cardiovascular inflammation (2010), J. Mol. Cell. Cardiol., 48, 331-341.
[Luo 2010] Luo, P.; Chang, H.H.; Zhou, Y.; Zhang, S.; Hwang, S.H.; Morisseau, C.; Wang, C.Y.; Inscho, E.W.; Hammock, B.D.; Wang, M.H. Inhibition or deletion of soluble epoxide hydrolase prevents hyperglycemia, promotes insulin secretion, and reduces islet apoptosis (2010), J. Pharmacol. Exp. Ther., 334, 430-438.
[Xie 2010] Xie, W.; Tang, X.; Lu, Q.; Ames, R.S.; Ratcliffe, S.J.; Li, H. Development of a high throughput cell-based assay for soluble epoxide hydrolase using BacMam technology (2010), Mol. Biotechnol., 45, 207-217.
[Imig 2009] Imig, J.D.; Hammock, B.D. Soluble epoxide hydrolase as a therapeutic target for cardiovascular diseases (2009), Nat. Rev. Drug Discov., 8, 794-805.
[Marowsky 2009] Marowsky, A.; Burgener, J.; Falck, J.R.; Fritschy, J.M.; Arand, M. Distribution of soluble and microsomal epoxide hydrolase in the mouse brain and its contribution to cerebral epoxyeicosatrienoic acid metabolism (2009), Neuroscience, 163, 646-661.
[Nishi 2010] Nishi, K.; Kim, I.H.; Ma, S.J. Expression of the human soluble epoxide hydrolase in Escherichia coli by auto-induction for the study of high-throughput inhibition assays (2010), Protein Expr. Purif., 69, 34-38.
[Cronin 2011] Cronin, A.; Decker, M.; Arand, M. Mammalian soluble epoxide hydrolase is identical to liver hepoxilin hydrolase (2011), J. Lipid Res., 52, 712-719.
[Xing 2011] Xing, L.; McDonald, J.J.; Kolodziej, S.A.; Kurumbail, R.G.; Williams, J.M.; Warren, C.J.; ONeal, J.M.; Skepner, J.E.; Roberds, S.L. Discovery of potent inhibitors of soluble epoxide hydrolase by combinatorial library design and structure-based virtual screening (2011), J. Med. Chem., 54, 1211-1222.
[Hwang 2011] Hwang, S.H.; Wagner, K.M.; Morisseau, C.; Liu, J.Y.; Dong, H.; Wecksler, A.T.; Hammock, B.D. Synthesis and structure-activity relationship studies of urea-containing pyrazoles as dual inhibitors of cyclooxygenase-2 and soluble epoxide hydrolase (2011), J. Med. Chem., 54, 3037-3050.
[Lonsdale 2012] Lonsdale, R.; Hoyle, S.; Grey, D.T.; Ridder, L.; Mulholland, A.J. Determinants of reactivity and selectivity in soluble epoxide hydrolase from quantum mechanics/molecular mechanics modeling (2012), Biochemistry, 51, 1774-1786.
[Kim 2014] Kim, I.H.; Lee, I.H.; Nishiwaki, H.; Hammock, B.D.; Nishi, K. Structure-activity relationships of substituted oxyoxalamides as inhibitors of the human soluble epoxide hydrolase (2014), Bioorg. Med. Chem., 22, 1163-1175.
[Amano 2014] Amano, Y.; Yamaguchi, T.; Tanabe, E. Structural insights into binding of inhibitors to soluble epoxide hydrolase gained by fragment screening and X-ray crystallography (2014), Bioorg. Med. Chem., 22, 2427-2434.
[Harris 2013] Harris, T.R.; Hammock, B.D. Soluble epoxide hydrolase: gene structure, expression and deletion (2013), Gene, 526, 61-74.
[Nelson 2013] Nelson, J.W.; Subrahmanyan, R.M.; Summers, S.A.; Xiao, X.; Alkayed, N.J. Soluble epoxide hydrolase dimerization is required for hydrolase activity (2013), J. Biol. Chem., 288, 7697-7703.
[Woo 2012a] Woo, M.; Kim, H.; Lee, E. Development and characterization of recombinant whole cells expressing the soluble epoxide hydrolase of Danio rerio and its variant for enantioselective resolution of racemic styrene oxides (2012), J. Indust. Eng. Chem., 18, 384-391.
[Morisseau 2014] Morisseau, C.; Wecksler, A.T.; Deng, C.; Dong, H.; Yang, J.; Lee, K.S.; Kodani, S.D.; Hammock, B.D. Effect of soluble epoxide hydrolase polymorphism on substrate and inhibitor selectivity and dimer formation (2014), J. Lipid Res., 55, 1131-1138.
[Lee 2014] Lee, K.S.; Liu, J.Y.; Wagner, K.M.; Pakhomova, S.; Dong, H.; Morisseau, C.; Fu, S.H.; Yang, J.; Wang, P.; Ulu, A.; Mate, C.A.; Nguyen, L.V.; Hwang, S.H.; Edin, M.L.; Mara, A.A.; Wulff, H.; Newcomer, M.E.; Zeldin, D.C.; Hammock, B.D. Optimized inhibitors of soluble epoxide hydrolase improve in vitro target residence time and in vivo efficacy (2014), J. Med. Chem., 57, 7016-7030.
[de Oliveira 2016] de Oliveira, G.; Adriani, P.; Borges, F.; Lopes, A.; Campana, P.; Chambergo, F. Epoxide hydrolase of Trichoderma reesei Biochemical properties and conformational characterization (2016), Int. J. Biol. Macromol., 89, 569-574 .
[Lee 2017] Lee, K.S.; Henriksen, N.M.; Ng, C.J.; Yang, J.; Jia, W.; Morisseau, C.; Andaya, A.; Gilson, M.K.; Hammock, B.D. Probing the orientation of inhibitor and epoxy-eicosatrienoic acid binding in the active site of soluble epoxide hydrolase (2017), Arch. Biochem. Biophys., 613, 1-11 .
[Liu 2015] Liu, J.Y.; Tsai, H.J.; Morisseau, C.; Lango, J.; Hwang, S.H.; Watanabe, T.; Kim, I.H.; Hammock, B.D. In vitro and in vivo metabolism of N-adamantyl substituted urea-based soluble epoxide hydrolase inhibitors (2015), Biochem. Pharmacol., 98, 718-731 .
[Burmistrov 2018] Burmistrov, V.; Morisseau, C.; Harris, T.R.; Butov, G.; Hammock, B.D. Effects of adamantane alterations on soluble epoxide hydrolase inhibition potency, physical properties and metabolic stability (2018), Bioorg. Chem., 76, 510-527 .
[Amano 2015] Amano, Y.; Tanabe, E.; Yamaguchi, T. Identification of N-ethylmethylamine as a novel scaffold for inhibitors of soluble epoxide hydrolase by crystallographic fragment screening (2015), Bioorg. Med. Chem., 23, 2310-2317 .
[Takai 2015] Takai, K.; Chiyo, N.; Nakajima, T.; Nariai, T.; Ishikawa, C.; Nakatani, S.; Ikeno, A.; Yamamoto, S.; Sone, T. Three-dimensional rational approach to the discovery of potent substituted cyclopropyl urea soluble epoxide hydrolase inhibitors (2015), Bioorg. Med. Chem. Lett., 25, 1705-1708 .
[Gurung 2018] Gurung, A.B.; Mayengbam, B.; Bhattacharjee, A. Discovery of novel drug candidates for inhibition of soluble epoxide hydrolase of arachidonic acid cascade pathway implicated in atherosclerosis (2018), Comput. Biol. Chem., 74, 1-11 .
[Kim 2018] Kim, J.H.; Cho, I.S.; Ryu, J.; Lee, J.S.; Kang, J.S.; Kang, S.Y.; Kim, Y.H. In vitro and in silico investigation of anthocyanin derivatives as soluble epoxide hydrolase inhibitors (2018), Int. J. Biol. Macromol., 112, 961-967 .
[Liu 2019] Liu, Z.B.; Sun, C.P.; Xu, J.X.; Morisseau, C.; Hammock, B.D.; Qiu, F. Phytochemical constituents from Scutellaria baicalensis in soluble epoxide hydrolase inhibition kinetics and interaction mechanism merged with simulations (2019), Int. J. Biol. Macromol., 133, 1187-1193 .
[Yamanashi 2018] Yamanashi, H.; Boeglin, W.E.; Morisseau, C.; Davis, R.W.; Sulikowski, G.A.; Hammock, B.D.; Brash, A.R. Catalytic activities of mammalian epoxide hydrolases with cis and trans fatty acid epoxides relevant to skin barrier function (2018), J. Lipid Res., 59, 684-695 .
[Bloecher 2016] Bloecher, R.; Lamers, C.; Wittmann, S.K.; Merk, D.; Hartmann, M.; Weizel, L.; Diehl, O.; Brueggerhoff, A.; Boss, M.; Kaiser, A.; Schader, T.; Goebel, T.; Grundmann, M.; Angioni, C.; Heering, J.; Geisslinger, G.; Wurglics, M.; Kostenis, E.; Bruene, B.; Steinhilber, D.; Schubert-Zsilavecz, M.; Kahn, K.a.h.n.t. N-Benzylbenzamides a novel merged scaffold for orally available dual soluble epoxide hydrolase/peroxisome proliferator-activated receptor gamma modulators (2016), J. Med. Chem., 59, 61-81 .
[Meirer 2016] Meirer, K.; Glatzel, D.; Kretschmer, S.; Wittmann, S.K.; Hartmann, M.; Bloecher, R.; Angioni, C.; Geisslinger, G.; Steinhilber, D.; Hofmann, B.; Fuerst, R.; Proschak, E. Design, synthesis and cellular characterization of a dual inhibitor of 5-lipoxygenase and soluble epoxide hydrolase (2016), Molecules, 22, 45-54 .
[Mangels 2016] Mangels, N.; Awwad, K.; Wettenmann, A.; Dos Santos, L.R.; Froemel, T.; Fleming, I. The soluble epoxide hydrolase determines cholesterol homeostasis by regulating AMPK and SREBP activity (2016), Prostaglandins Other Lipid Mediat., 125, 30-39 .
[Abis 2019] Abis, G.; Charles, R.L.; Eaton, P.; Conte, M.R. Expression, purification, and characterisation of human soluble epoxide hydrolase (hsEH) and of its functional C-terminal domain (2019), Protein Expr. Purif., 153, 105-113 .
[Butov 2017a] Butov, G.; Burmistrov, V.; Danilov, D. Synthesis and properties of 1-(R-adamant-1-yl)-3-(1-propionylpiperidin-4-yl)ureas and 4-({4-[3-(R-adamant-1-yl)ureido]cyclohexyl}oxy)benzoic acids, efficient target-oriented human soluble epoxide hydrolase inhibitors (2017), Russ. Chem. Bull., 66, 1876-1880 .
[Butov 2017b] Butov, G.; Burmistrov, V.; D'yachenko, V. Synthesis and properties of symmetrical N,N-bis(R-adamantan-1-yl)ureas as target-oriented soluble epoxide hydrolase (sEH) inhibitors (2017), Russ. J. Org. Chem., 53, 977-980 .
[Li 2020] Li, H.X.; Heo, M.; Go, Y.; Kim, Y.S.; Kim, Y.H.; Yang, S.Y.; Li, W. Coumarin and moracin derivatives from mulberry leaves (Morus alba L.) with soluble epoxide hydrolase inhibitory activity (2020), Molecules, 25, 3967.